Iridodial glucoside tetraacetate
KEGG compound C11657

[Properties]
Formula: C24H34O11
Exact mass: 498.2101
Mol weight: 498.5202

[Classification]
Lipids > PR  Prenol lipids > PR01 Isoprenoids > PR0102 C10 isoprenoids (monoterpenes) > PR010207 Iridoid, 10-alkyliridoid and secoiridoid monoterpenoids
Glycosides > O-glycosides > Iridoid glycosides

[Cross-references]
PubChem: 13822
ChEBI: 5966
LIPIDMAPS: LMPR0102070026
3DMET: B04292
NIKKAJI: J2.775.752I
